Organism: Homo sapiens
Category: Metabolite Pathway / Metabolic

Description
Phosphatidylethanolamines (PE) are a class of phospholipids that incorporate a phosphoric acid headgroup into a diacylglycerol backbone. They are the second most abundant phospholipid in eukaryotic cell membranes, and contrary to phosphatidylcholine, it is concentrated with phosphatidylserine in the cell membrane's inner leaflet. In Homo sapiens, there exist two phosphatidylethanolamine biosynthesis pathways. In the visualization, all enzymes that are dark green in colour are membrane-localized. The first pathway synthesizes phosphatidylethanolamine from ethanolamine via the Kennedy pathway. First, the cytosol-localized enzyme choline/ethanolamine kinase catalyzes the conversion of choline into phosphocholine. Second, choline-phosphate cytidylyltransferase, localized to the endoplasmic reticulum membrane, catalyzes the conversion of phosphocholine to CDP-choline. Last, choline/ethanolaminephosphotransferase catalyzes phosphatidylcholine biosynthesis from CDP-choline. It requires either magnesium or manganese ions as cofactors. Phosphatidylethanolamine is also synthesized from phosphatidylserine at the mitochondrial inner membrane by phosphatidylserine decarboxylase. Phosphatidylserine, itself, is synthesized using a base-exchange reaction with phosphatidylcholine. This reaction is catalyzed by phosphatidylserine synthase which is located in the endoplasmic reticulum membrane.

Steps
1. Ethanolamine + Adenosine triphosphate => Adenosine diphosphate + Hydrogen Ion + O-Phosphoethanolamine; catalysed by Choline kinase alpha (CHKA); EC 2.7.1.82
2. Cytidine triphosphate + O-Phosphoethanolamine => CDP-Ethanolamine + Pyrophosphate; catalysed by Ethanolamine-phosphate cytidylyltransferase (PCYT2); EC 2.7.7.14
3. CDP-Ethanolamine + DG(11D5/9D5/0:0) => Cytidine monophosphate + PE(11D5/9D5); catalysed by Choline/ethanolaminephosphotransferase 1 (CEPT1)
4. PC(11D5/9D5) + L-Serine => Choline + PS(11D5/9D5); catalysed by Phosphatidylserine synthase 1 (PTDSS1); EC 2.7.8.-
5. PS(11D5/9D5) => PE(11D5/9D5) + Carbon dioxide; catalysed by Phosphatidylserine decarboxylase proenzyme (PISD)

Linked pathways
Phosphatidylcholine Biosynthesis via PC(11D5/9D5)

Proteins
Phosphatidylserine synthase 1 (PTDSS1, P48651); Phosphatidylserine decarboxylase proenzyme (PISD, Q9UG56); Ethanolamine-phosphate cytidylyltransferase (PCYT2, Q99447); Choline/ethanolaminephosphotransferase 1 (CEPT1, Q9Y6K0); Choline kinase alpha (CHKA, P35790)

Metabolites
Adenosine diphosphate; Adenosine triphosphate; CDP-Ethanolamine; Carbon dioxide; Choline; Cytidine monophosphate; Cytidine triphosphate; DG(11D5/9D5/0:0); Ethanolamine; Hydrogen Ion; L-Serine; O-Phosphoethanolamine; PC(11D5/9D5); PE(11D5/9D5); PS(11D5/9D5); Pyrophosphate

References
PMID 22791820, PMID 10893425, PMID 19915674, PMID 1618328, PMID 16554811, PMID 15489334, PMID 9083101, PMID 14702039

Pathway: Phosphatidylethanolamine Biosynthesis PE(11D5/9D5) (SMP0030335, PW031217)